Pain, Migratory
Organism: Homo sapiens
Source: DisGeNet, disease

Members (49):
1. ADM, AKT1, ALB, AQP1, AVP, BDKRB1, BDKRB2, CACNA2D1, CNR1, COMT, CRH, CSF2, CSF3, DISC1, DRD2, EDN1, GCH1, GRIN1, HCRT, HGF, HOXD1, HRH1, HTR1A, HTR3B, HTR7, IFNA2, IL1RN, IL2, KNG1, NPPA, NPPB, NPR1, NRG1, NTSR1, OPRK1, OXT, PDYN, PENK, PLCB1, PNOC, POMC, PROKR1, SLC9A1, TAC1, TNF, TRH, TRPA1, TRPV1, VIP